Reactions recorded in ECMDB (Escherichia coli K-12 MG1655)

1-Amino-propan-2-one-3-phosphate + 1-Deoxy-D-xylulose 5-phosphate => Hydrogen ion + Pyridoxine 5'-phosphate + Phosphate + Water; enzyme: cplx0-321
Phosphate + Oxalacetic acid <=> Phosphoenolpyruvic acid + Hydrogen carbonate; enzyme: pepcarbox-cplx
Pyruvic acid + Adenosine triphosphate <=> Hydrogen ion + ADP + Phosphoenolpyruvic acid; enzyme: pki-complex
Pyruvic acid + Adenosine triphosphate <=> Hydrogen ion + ADP + Phosphoenolpyruvic acid; enzyme: pkii-cplx
Water + Pyruvic acid + Adenosine triphosphate => Hydrogen ion + Phosphate + Phosphoenolpyruvic acid + Adenosine monophosphate; enzyme: pepsynth-cplx
3-Phosphoglycerate + NAD <=> Hydrogen ion + Phosphohydroxypyruvic acid + NADH; enzyme: pglycdehydrog-cplx
2-hydroxyglutarate + NAD <=> Hydrogen ion + Oxoglutaric acid + NADH; enzyme: pglycdehydrog-cplx
Phenylpyruvic acid + L-Glutamate <=> L-Phenylalanine + Oxoglutaric acid; enzyme: tyrb-dimer
L-Tyrosine + Oxoglutaric acid <=> 4-Hydroxyphenylpyruvic acid + L-Glutamate; enzyme: tyrb-dimer
Water + NAD + Phenylacetaldehyde <=> Hydrogen ion + NADH + phenylacetate; enzyme: phendehyd-cplx
cis-3-(Carboxy-ethyl)-3,5-cyclo-hexadiene-1,2-diol + NAD => Hydrogen ion + 3-(2,3-Dihydroxyphenyl)propionic acid + NADH; enzyme: phenprodioldehydrog-monomer
an L-1-phosphatidylserine + Hydrogen ion => PE(14:0/14:0) + Carbon dioxide; enzyme: phosphaserdecarb-cplx
a CDP-diacylglycerol + L-Serine <=> Cytidine monophosphate + an L-1-phosphatidylserine + Hydrogen ion; enzyme: phosphasersyn-cplx
Oxygen + Water + Pyridoxamine 5'-phosphate => Hydrogen ion + Hydrogen peroxide + Ammonia + Pyridoxal 5'-phosphate; enzyme: pdxh-cplx
Adenosine triphosphate + long chain polyphosphate <=> ADP + long chain polyphosphate; enzyme: ppk-cplx
Water + Guanosine 3'-diphosphate 5'-triphosphate => Hydrogen ion + Phosphate + Guanosine 3',5'-bis(diphosphate); enzyme: pppgpphydro-cplx
Adenosine triphosphate + Hydrogen carbonate + Propionyl-CoA => Hydrogen ion + ADP + Phosphate + (S)-Methylmalonyl-CoA; enzyme: propionyl-coa-carboxy-monomer
Protoporphyrinogen IX + Oxygen => Protoporphyrin IX + Hydrogen peroxide; enzyme: cplx0-7811
Protoporphyrinogen IX + a menaquinone => Protoporphyrin IX + a menaquinol; enzyme: cplx0-7811
Phosphoserine + Oxoglutaric acid <=> Phosphohydroxypyruvic acid + L-Glutamate; enzyme: psertransam-cplx
2-Oxo-3-hydroxy-4-phosphobutanoic acid + L-Glutamate <=> O-Phospho-4-hydroxy-L-threonine + Oxoglutaric acid; enzyme: psertransam-cplx
Pseudouridine + Adenosine triphosphate => Hydrogen ion + Pseudouridine 5'-phosphate + ADP; enzyme: eg11646-monomer
Pyridoxamine 5'-phosphate + Oxoglutaric acid <=> Pyridoxal 5'-phosphate + D-Glutamic acid; enzyme: pyrdamptrans-monomer
Pyridoxamine + Oxalacetic acid <=> Pyridoxal + L-Aspartic acid; enzyme: pyroxaltransam-monomer
L-D-1-Pyrroline-5-carboxylic acid + NAD + Water => Hydrogen ion + L-Glutamate + NADH; enzyme: puta-cplx
L-Proline + an oxidized electron acceptor => L-D-1-Pyrroline-5-carboxylic acid + a reduced electron acceptor + Hydrogen ion; enzyme: puta-cplx
NAD(P)+ + L-Proline <= NAD(P)H + L-D-1-Pyrroline-5-carboxylic acid + Hydrogen ion; enzyme: pyrrolinecarbreduct-cplx
Pyruvic acid + Coenzyme A + NAD => Acetyl-CoA + Carbon dioxide + NADH; enzyme: pyruvatedeh-cplx
NADPH + a quinone <=> NADP + a semiquinone; enzyme: qor-cplx
quercetin + Oxygen => 2-protocatechuoylphloroglucinolcarboxylate + carbon monoxide; enzyme: g7756-monomer
Iminoaspartic acid + Dihydroxyacetone phosphate => Quinolinic acid + Water + Phosphate; enzyme: cplx0-7719
Nicotinamide ribotide + Pyrophosphate + Carbon dioxide <= Phosphoribosyl pyrophosphate + Quinolinic acid + Hydrogen ion; enzyme: quinopribotrans-cplx
an oxidized nitroaromatic compound + NADPH <=> a reduced nitroaromatic compound + NADP; enzyme: cplx0-244
an alcohol + Water + NAD <= an organic hydroperoxide + NADH + Hydrogen ion; enzyme: cplx0-245
Cyanate + Hydrogen carbonate + Hydrogen ion => Carbamic acid + Carbon dioxide; enzyme: cplx0-7520
Fumaric acid + a menaquinol => a menaquinone + Succinic acid; enzyme: fumarate-reductase
L-rhamnose <=> L-Rhamnulose; enzyme: cplx0-7652
Hydrogen ion + 6,7-Dimethyl-8-(1-D-ribityl)lumazine => 5-amino-6-(D-ribitylamino)uracil + Riboflavin; enzyme: cplx0-3952
Water + 2,5-Diamino-6-hydroxy-4-(5-phosphoribosylamino)pyrimidine => 5-Amino-6-(5'-phosphoribosylamino)uracil + Ammonia; enzyme: cplx0-7659
5-Amino-6-(5'-phosphoribitylamino)uracil + NADP <= 5-Amino-6-(5'-phosphoribosylamino)uracil + NADPH + Hydrogen ion; enzyme: cplx0-7659
D-ribose + Adenosine triphosphate => Hydrogen ion + D-Ribose-5-phosphate + ADP; enzyme: cplx0-7647
a pyrimidine nucleoside + Water => D-ribose + a pyrimidine base; enzyme: cplx0-7904
S-Adenosylmethionine + Ribonuc-tri-P-reductases-inactive <=> 5'-Deoxyadenosine + L-Methionine + Ribonuc-tri-P-reductases-active; enzyme: cplx0-229
Myo-inositol hexakisphosphate + Water => 1-Myo-inositol 1,2,3,4,5-pentakisphosphate + Phosphate; enzyme: cplx-722
a reduced electron acceptor + Hydrogen peroxide => an oxidized electron acceptor + Water; enzyme: hydroperoxidi-cplx
a ubiquinol + Oxygen => a ubiquinone + Water; enzyme: app-ubiox-cplx
Oxygen + Hydrogen ion + a ubiquinol => a ubiquinone + Water + Hydrogen ion; enzyme: app-ubiox-cplx
FMNH + NADP <= Flavin Mononucleotide + NADPH + Hydrogen ion; enzyme: cplx0-224
Adenosine triphosphate + Water + L-Arabinose => ADP + L-Arabinose + Hydrogen ion + Phosphate (PMID 21988831); enzyme: b1901 and b1900 and b4460
NAD(P)+ + S-(Hydroxymethyl)glutathione <=> NAD(P)H + S-Formylglutathione + Hydrogen ion; enzyme: adhc-cplx
L-Glutamine + Phosphoribulosylformimino-AICAR-P => Phosphoribosyl formamidocarboxamide + D-Erythro-imidazole-glycerol-phosphate + L-Glutamate + Hydrogen ion (PMID 21988831); enzyme: b2023 and b2025
NAD(P)+ + Shikimic acid <= NAD(P)H + 3-Dehydro-shikimate + Hydrogen ion; enzyme: cplx0-7462
(O16 antigen)x2 undecaprenyl diphosphate + O16 antigen undecaprenyl diphosphate => Hydrogen ion + (O16 antigen)x3 undecaprenyl diphosphate + Undecaprenyl diphosphate (PMID 21988831); enzyme: b2035 and b2027
(O16 antigen)x3 undecaprenyl diphosphate + O16 antigen undecaprenyl diphosphate => Hydrogen ion + (O16 antigen)x4 undecaprenyl diphosphate + Undecaprenyl diphosphate (PMID 21988831); enzyme: b2035 and b2027
2 O16 antigen undecaprenyl diphosphate => Hydrogen ion + (O16 antigen)x2 undecaprenyl diphosphate + Undecaprenyl diphosphate (PMID 21988831); enzyme: b2035 and b2027
Cyclic pyranopterin monophosphate + Water + Thiocarboxylated-MPT-synthases => Molybdopterin + MPT-Synthases; enzyme: cplx0-2502
Lactaldehyde + NADP <= Pyruvaldehyde + NADPH + Hydrogen ion; enzyme: methylglyreduct-monomer
Farnesyl pyrophosphate + Isopentenyl pyrophosphate => all-trans-octaprenyl diphosphate + Pyrophosphate; enzyme: cplx0-7426
Farnesyl pyrophosphate + Isopentenyl pyrophosphate => Undecaprenyl diphosphate + Pyrophosphate; enzyme: uppsyn-cplx
an oxidized electron acceptor + Water + a deoxyribonucleoside diphosphate <= a reduced electron acceptor + a ribonucleoside diphosphate; enzyme: ribonucleoside-dip-reductii-cplx